iodoproxyfan
Type: synthetic organic

Targets:
H3 receptor [Hrh3] (agonist, full agonist; pKi 9.6; rat; PMID 12393057)
H3 receptor [HRH3] (agonist, full agonist; pKi 10.0; human; PMID 12393057)